Curated model of A. baumannii ATCC 19606 (BioModels MODEL2406250005): Exchange and demand reactions
Organism: Acinetobacter baumannii ATCC 19606 = CIP 70.34 = JCM 6841
158 reactions.

Boundary reactions, extracellular_0, leaves the system: Carboxylic acid; 4--1-D-Ribitylamino-5-aminouracil; Pyridoxal; CAV; Menaquinone 7; Molybdate; Glycerol; Dihydrofolate; 2-Dehydropantoate; CoA; Tetrahydropteroyltri-L-glutamate; Oxalate; FAICAR; met-L-ala-L; Ala-Leu; Mg; Gly-Cys; H+; L-methionine R-oxide; Choline; fe3; Citrate; L-Aspartate; Na+; L-Glutamate; Vitamin B12; methanesulfonate; K+; Zn2+; Phosphate; BET; Gly-Tyr; Sulfate; L-Lysine; Fumarate; Dulcose; Butyrate; L-Proline; D-Serine; L-Histidine; Cys-Gly; ala-L-glu-L; L-Methionine; Nitrate; (R)-3-Hydroxybutanoate; XAN; D-Glucose; gly-asp-L; D-Fructose; hexanesulfonate; Succinate; Salicin; H2S2O3; L-Phenylalanine; Glycine; D-Galactonate; Ala-His; Acetoacetate; Gly-Leu; ala-L-asp-L; H2O; GLCN; L-Malate; D-Mannitol; Taurine; Ornithine; Sorbitol; Ala-Gln; L-Valine; NH3; ocdca; HYXN; L-Serine; Fe2+; Isethionate; 2-Oxoglutarate; Cl-; L-Alanine; GLUM; PPi; ethanesulfonate; Gly-Gln; L-Isoleucine; gly-asn-L; Cd2+; Cytosine; L-Methionine S-oxide; L-Cysteate; Hg2+; Ferrichrome; butanesulfonate; L-Lactate; Palmitate; L-alanylglycine; MOPS; N-Acetyl-D-glucosamine; Cbl; Thiamin; L-Tryptophan; Cyanate; Gly-Met; Uracil; L-Arginine; Cu2+; Pb; Co2+; TRHL; D-Mannose; Sucrose; Malonate; Gly-Phe; Urea; Vitamin B12r; Maltose; ala-L-Thr-L; Myristic acid; D-Methionine; gly-pro-L; Allantoin; GABA; Ursin; Nitrite; L-Tyrosine; L-Leucine; CO2; O2; D-Alanine; D-Ribose; Acetate; L-Asparagine; 2-Oxobutyrate; L-Glutamine; Phosphatidylglycerophosphate dioctadec-11-enoyl; Adenosine; Propionate; L-Threonine; D-Malate; Pyruvate; Hexanoate; 4-Hydroxybenzoate; Quinate; Putrescine; L-Arabinose; beta D-Galactose; Formate; Uridine; Glycolate; Glyoxalate; Inosine; Tyramine.

Boundary reactions, extracellular_0, leaves the system: Decanoate; Tartrate; L-Homoserine; Glycerone; Thymidine.

Boundary reactions, extracellular_0, both ways: Sulfoacetate; gly-glu-L.

Boundary reactions, cytosol_0, leaves the system: Biomass.